SPHK2 (Homo sapiens): relations recorded in Comparative Toxicogenomics Database
Gene-to-gene relations here were derived automatically, often by joining two papers through a shared chemical. They need not mean that one gene acts on the other.

SPHK2 changes the state of HDAC1 [PMID 24859201].
SPHK2 controls consumption of fingolimod hydrochloride [PMID 24859201, 26719367].
SPHK2 controls expression of CDKN1A [PMID 17974990]; S1PR1.
SPHK2 has its expression controlled by PPARA [PMID 19710929].
SPHK2 is affected by Delta(9)-tetrahydrocannabinol [PMID 29691375]; FR900359 [PMID 37730182]; Resveratrol [PMID 23557933]; acrylamide [PMID 28959563, 32763439]; atrazine [PMID 22378314, 31315571]; benzo[a]pyrene [PMID 26238291]; bisphenol F [PMID 31601247]; butanal [PMID 26079696]; cannabidiol [PMID 27918106]; disodium selenite [PMID 18175754]; fingolimod hydrochloride [PMID 24859201]; fulvestrant [PMID 31601247]; gallic acid [PMID 34408198]; hydrogen peroxide [PMID 20044591]; iron dichloride [PMID 35984750]; isobutanol [PMID 29432896]; lead(0) [PMID 22313790]; methotrexate [PMID 17400583]; pirinixic acid [PMID 19710929]; sunitinib [PMID 31533062]; temozolomide [PMID 31758290]; valproic acid [PMID 17292431, 25979313, 29154799].